Relations of Homo sapiens VSTM2B-DT in Comparative Toxicogenomics Database, through Pathway Commons

VSTM2B-DT is affected by bisphenol A [PMID 31601247].